Unravelling the Role of Kinases That Underpin Androgen Signalling in Prostate Cancer
Unravelling the Role of Kinases That Underpin Androgen Signalling in Prostate Cancer. Katie Joanna Miller, et al. Cells. 2022 Mar;11(6):952. PMC8946764, F2

Key cellular pathways involving upstream and downstream kinases of the androgen receptor. Different functional groups are contained within different coloured ovoids. Within Cell Metabolism and the MAPK Pathway are subgroups represented by further coloured ovals. There are 24 AR-regulated kinases that are discussed in the main text, with other key kinases and molecules these kinases interact with included.

Candidate Homo sapiens genes, from OCR of the figure and alias matching: HK2, ADPGK, PFKFB2, CAMKK2, CCND1, PAK2, COASY, CDK1, CDK6, CDK4, CAMK1, AR, CHKA, CDK8, E2F1, CDK9, SRPK2, EGFR, MAP2K4, STK39, MAP2K3, MAP2K6, STAT3, ERBB2, HIPK2, MAP2K5, CAMK2N1, CNKSR3, WNK2, IL6R, WNK1
